IGF2R: pathway-derived functional interactions
Reactome functional interaction network. Organism: Homo sapiens.

IGF2R acts on [catalysis] IRS1.
IGF2R is acted on by [expression control] USF1, USF2.
IGF2R is functionally linked, without direction, to [same complex, shared input] AAK1, ACTR2, ACTR3, AMPH, ARPC1A, ARPC2, ARPC3, ARPC4, ARPC5, BIN1, CLTA, CLTB, CLTC, CLTCL1, CTTN, DNAJC6, DNM2, EPS15, FCHO1, FCHO2, FNBP1, FNBP1L, GAK, GAPVD1, GCC2, HIP1, HIP1R, HSPA8, ITSN1, NECAP1, OCRL, PACSIN2, PIK3C2A, RAB5A, REPS1, RHOBTB3, SGIP1, SH3GL2, SNX9, STX10, STX16, SYNJ1, SYNJ2, TRIP10, VPS51, VPS52, VPS53, VPS54, VTI1A, WASL.
IGF2R is functionally linked, without direction, to [same complex] PLIN3, RAB9A, RABEPK, VAMP3.
IGF2R is inhibited by (-) [inhibition, same complex, shared input] AP2A1, AP2A2, AP2B1, AP2M1, AP2S1.